LP-BER (Long-patch base excision repair)
Signalling relations curated in SPIKE. Organism: Homo sapiens.

Interacts with: PCNA-RFC [PMID 10559260]; DNA Polymerase delta tetramer [PMID 10559260]; DNA polymerase epsilon [PMID 10559260]